MNXR111118: R07490

Reaction: episterol (MNXM1370094) = 24-methylidenelophenol (MNXM1371336)
Not balanced or not checked.
EC numbers: 1.14.13.72 (Transferred entry: 1.14.18.9)

The same reaction in each source database:
- ModelSEED rxn07321 (R07490): 24-Methylene lophenol = Episterol
